Automatic matches of the figure's words to Homo sapiens gene names (unchecked): MLST8, MAPKAP1, RICTOR, PDK1, MTOR, AKT3, AKT1, AKT2

Caption: Schematic representation of Akt activation. Intramolecular interactions between PH and KD domains maintain Akt in an inactive conformation. Biological activation of Akt occurs by its targeting at the membrane and the binding of PH domain with PIP3 phospholipids which disrupts PH-KD interactions, unmasking the threonine (T) residue and allowing its phosphorylation by PDK1. Activation of Akt is reinforced by the phosphorylation of a second serine residue present in the C-terminal regulatory domain by mTORC2. Mutations of residues in the PH domain (E117 and L150 in the SmAkt protein) disrupt interactions between PH and KD and lead to Akt activation. (PH: Pleckstrin Homology domain, KD: Kinase Domain, RD: Regulatory domain).
Paper: Compound library screening identified Akt/PKB kinase pathway inhibitors as potential key molecules for the development of new chemotherapeutics against schistosomiasis. Marion Morel, et al. Int J Parasitol Drugs Drug Resist. 2014 Dec;4(3):256-266. PMC4266776, Fig. 2
Pathway figure: Schematic representation of Akt activation
